NCL: innate immunity interactions
Curated in InnateDB. Organism: Homo sapiens.

- BMI1 interacts with NCL (physical association). coimmunoprecipitation, epithelial cell, prostate gland, PMID 24457600; affinity chromatography technology, PMID 24457600
- EZH2 interacts with NCL (physical association). anti bait coimmunoprecipitation, epithelial cell, prostate gland, PMID 24457600; affinity chromatography technology, PMID 24457600
- NCL interacts with Stat3 (physical association). pull down, epithelial cell, embryonic kidney cell line, PMID 24013128
- RICTOR interacts with NCL (physical association). coimmunoprecipitation, kidney cell line, PMID 17461779
- RNF2 interacts with NCL (physical association). anti bait coimmunoprecipitation, epithelial cell, prostate gland, PMID 24457600; affinity chromatography technology, PMID 24457600
- STAU1 interacts with NCL (physical association). tandem affinity purification, epithelial cell, embryonic kidney cell line, PMID 16049941; affinity chromatography technology, PMID 15303970; tandem affinity purification, epithelial cell, embryonic kidney cell line, PMID 15121898; affinity chromatography technology, PMID 23125841
- SUZ12 interacts with NCL (physical association). anti bait coimmunoprecipitation, epithelial cell, prostate gland, PMID 24457600; affinity chromatography technology, PMID 24457600